Reaction: UDP-N-acetyl-D-glucosamine + UDPglucuronate <-> UDP + Hyaluronate (SABIO-RK) (part 1 of 2)

Mus musculus: hyaluronan synthase (EC 2.4.1.212), Has3 (O08650). Source: Three isoforms of mammalian hyaluronan synthases have distinct enzymatic properties (PMID 10455188).
  - UDP-N-acetyl-D-glucosamine + UDPglucuronate => Hyaluronate + UDP; rate law Michaelis-Menten; recombinant; 37 °C; concentration(UDP-N-acetyl-D-glucosamine) 0.0001 to 0.002 M, Vmax 3.208e-14 ± 4.528e-15 mol/s, concentration(UDPglucuronate) 5e-05 M, Km(UDP-N-acetyl-D-glucosamine) 8.21e-05 ± 1.91e-05 M
  - UDP-N-acetyl-D-glucosamine + UDPglucuronate => Hyaluronate + UDP; rate law Michaelis-Menten; recombinant; 37 °C; concentration(UDPglucuronate) 0.0002 M, concentration(UDP-N-acetyl-D-glucosamine) 0.0001 to 0.002 M, Km(UDP-N-acetyl-D-glucosamine) 0.0002233 ± 1.13e-05 M, Vmax 7.108e-14 ± 6.333e-15 mol/s
  - UDPglucuronate + UDP-N-acetyl-D-glucosamine => UDP + Hyaluronate; rate law Michaelis-Menten; recombinant; 37 °C; concentration(UDPglucuronate) 0.001 M, Km(UDP-N-acetyl-D-glucosamine) 0.0002472 ± 1.28e-05 M, concentration(UDP-N-acetyl-D-glucosamine) 0.0001 to 0.002 M, Vmax 9.461e-14 ± 9.417e-15 mol/s
  - UDPglucuronate + UDP-N-acetyl-D-glucosamine => Hyaluronate + UDP; rate law Michaelis-Menten; recombinant; 37 °C; Vmax 1.125e-14 ± 9.444e-16 mol/s, concentration(UDPglucuronate) 0.0001 to 0.0015 M, Km(UDPglucuronate) 3.42e-05 ± 4.4e-06 M, concentration(UDP-N-acetyl-D-glucosamine) 0.0001 M
  - UDPglucuronate + UDP-N-acetyl-D-glucosamine => UDP + Hyaluronate; rate law Michaelis-Menten; recombinant; 37 °C; concentration(UDP-N-acetyl-D-glucosamine) 0.0005 M, Km(UDPglucuronate) 3.51e-05 ± 5.3e-06 M, concentration(UDPglucuronate) 0.0001 to 0.0015 M, Vmax 5.019e-14 ± 5e-15 mol/s
  - UDPglucuronate + UDP-N-acetyl-D-glucosamine => Hyaluronate + UDP; rate law Michaelis-Menten; recombinant; 37 °C; concentration(UDPglucuronate) 0.0001 to 0.0015 M, concentration(UDP-N-acetyl-D-glucosamine) 0.002 M, Vmax 8.561e-14 ± 3.444e-15 mol/s, Km(UDPglucuronate) 3.46e-05 ± 2e-06 M
Mus musculus: hyaluronan synthase (EC 2.4.1.212), Has2 (P70312). Source: Three isoforms of mammalian hyaluronan synthases have distinct enzymatic properties (PMID 10455188).
  - UDPglucuronate + UDP-N-acetyl-D-glucosamine => Hyaluronate + UDP; rate law Michaelis-Menten; recombinant; 37 °C; Km(UDP-N-acetyl-D-glucosamine) 0.0001076 ± 2.72e-05 M, concentration(UDPglucuronate) 5e-05 M, concentration(UDP-N-acetyl-D-glucosamine) 0.0001 to 0.002 M, Vmax 3.431e-14 ± 6.528e-15 mol/s
  - UDPglucuronate + UDP-N-acetyl-D-glucosamine => UDP + Hyaluronate; rate law Michaelis-Menten; recombinant; 37 °C; concentration(UDP-N-acetyl-D-glucosamine) 0.0001 to 0.002 M, Vmax 8.911e-14 ± 2.186e-14 mol/s, Km(UDP-N-acetyl-D-glucosamine) 0.0003306 ± 3.77e-05 M, concentration(UDPglucuronate) 0.0002 M
  - UDPglucuronate + UDP-N-acetyl-D-glucosamine => Hyaluronate + UDP; rate law Michaelis-Menten; recombinant; 37 °C; concentration(UDP-N-acetyl-D-glucosamine) 0.0001 to 0.002 M, concentration(UDPglucuronate) 0.001 M, Vmax 1.107e-13 ± 1.406e-14 mol/s, Km(UDP-N-acetyl-D-glucosamine) 0.0003482 ± 1.51e-05 M
  - UDPglucuronate + UDP-N-acetyl-D-glucosamine => UDP + Hyaluronate; rate law Michaelis-Menten; recombinant; 37 °C; concentration(UDP-N-acetyl-D-glucosamine) 0.0001 M, Km(UDPglucuronate) 3.29e-05 ± 3.3e-06 M, Vmax 1.558e-14 ± 1e-15 mol/s, concentration(UDPglucuronate) 0.0001 to 0.0015 M
  - UDPglucuronate + UDP-N-acetyl-D-glucosamine => UDP + Hyaluronate; rate law Michaelis-Menten; recombinant; 37 °C; Km(UDPglucuronate) 2.92e-05 ± 4.3e-06 M, concentration(UDP-N-acetyl-D-glucosamine) 0.0005 M, Vmax 5.461e-14 ± 4.444e-15 mol/s, concentration(UDPglucuronate) 0.0001 to 0.0015 M
  - UDPglucuronate + UDP-N-acetyl-D-glucosamine => UDP + Hyaluronate; rate law Michaelis-Menten; recombinant; 37 °C; Vmax 9.358e-14 ± 5.861e-15 mol/s, concentration(UDPglucuronate) 0.0001 to 0.0015 M, concentration(UDP-N-acetyl-D-glucosamine) 0.002 M, Km(UDPglucuronate) 3e-05 ± 3.4e-06 M
Mus musculus: hyaluronan synthase (EC 2.4.1.212), Has1 (Q61647). Source: Three isoforms of mammalian hyaluronan synthases have distinct enzymatic properties (PMID 10455188).
  - UDPglucuronate + UDP-N-acetyl-D-glucosamine => UDP + Hyaluronate; rate law Michaelis-Menten; recombinant; 37 °C; concentration(UDP-N-acetyl-D-glucosamine) 0.0001 to 0.002 M, Vmax 2.336e-14 ± 8.444e-15 mol/s, concentration(UDPglucuronate) 5e-05 M, Km(UDP-N-acetyl-D-glucosamine) 0.000799 ± 6.56e-05 M
  - UDPglucuronate + UDP-N-acetyl-D-glucosamine => Hyaluronate + UDP; rate law Michaelis-Menten; recombinant; 37 °C; Km(UDP-N-acetyl-D-glucosamine) 0.0005009 ± 3.23e-05 M, Vmax 5.492e-14 ± 1.2e-14 mol/s, concentration(UDP-N-acetyl-D-glucosamine) 0.0001 to 0.002 M, concentration(UDPglucuronate) 0.0002 M
  - UDPglucuronate + UDP-N-acetyl-D-glucosamine => Hyaluronate + UDP; rate law Michaelis-Menten; recombinant; 37 °C; Km(UDP-N-acetyl-D-glucosamine) 0.001011 ± 3.76e-05 M, concentration(UDP-N-acetyl-D-glucosamine) 0.0001 to 0.002 M, concentration(UDPglucuronate) 0.001 M, Vmax 9.181e-14 ± 2.25e-14 mol/s
  - UDPglucuronate + UDP-N-acetyl-D-glucosamine => UDP + Hyaluronate; rate law Michaelis-Menten; recombinant; 37 °C; Vmax 9.028e-15 ± 1.528e-15 mol/s, concentration(UDP-N-acetyl-D-glucosamine) 0.0001 M, Km(UDPglucuronate) 7.32e-05 ± 7e-07 M, concentration(UDPglucuronate) 0.0001 to 0.0015 M
  - UDPglucuronate + UDP-N-acetyl-D-glucosamine => Hyaluronate + UDP; rate law Michaelis-Menten; recombinant; 37 °C; concentration(UDPglucuronate) 0.0001 to 0.0015 M, Vmax 3.714e-14 ± 4.028e-15 mol/s, concentration(UDP-N-acetyl-D-glucosamine) 0.0005 M, Km(UDPglucuronate) 5.33e-05 ± 5.9e-06 M
  - UDPglucuronate + UDP-N-acetyl-D-glucosamine => Hyaluronate + UDP; rate law Michaelis-Menten; recombinant; 37 °C; concentration(UDPglucuronate) 0.0001 to 0.0015 M, Vmax 7.883e-14 ± 5.056e-15 mol/s, Km(UDPglucuronate) 7.29e-05 ± 4.3e-06 M, concentration(UDP-N-acetyl-D-glucosamine) 0.002 M
Pasteurella multocida: hyaluronan synthase (EC 2.4.1.212).
  - UDPglucuronate + UDP-N-acetyl-D-glucosamine => Hyaluronate + UDP; recombinant; 30 °C; Km(UDPglucuronate) 0.00013 ± 4e-05 M, concentration(UDP-N-acetyl-D-glucosamine) 0.001 M, concentration(UDPglucuronate) 0 to 0.0012 M
  - UDPglucuronate + UDP-N-acetyl-D-glucosamine => Hyaluronate + UDP; recombinant; 30 °C; concentration(UDP-N-acetyl-D-glucosamine) 0.001 M, concentration(Mn2+) 0 to 0.0015 M, Km(Mn2+) 0.00011 ± 1e-05 M, concentration(UDPglucuronate) 0.001 M
Pasteurella multocida: hyaluronan synthase (EC 2.4.1.212), hyaD (Q7BLV3). Source: Enzymological characterization of the Pasteurella multocida hyaluronic acid synthase (PMID 8703949).
  - UDPglucuronate + UDP-N-acetyl-D-glucosamine => UDP + Hyaluronate; cofactor Mg2+; rate law Michaelis-Menten; pH 7, 37 °C; concentration(UDP-N-acetyl-D-glucosamine) 0.001 M, concentration(UDPglucuronate) 0 to 0.0008 M, Km(UDPglucuronate) 2e-05 M, concentration(Mg2+) 0.02 M
  - UDP-N-acetyl-D-glucosamine + UDPglucuronate => Hyaluronate + UDP; cofactor Mg2+; rate law Michaelis-Menten; pH 7, 37 °C; concentration(UDPglucuronate) 0.0008 M, Vmax 3.167e-14 ± 1e-14 mol/s, concentration(Mg2+) 0.02 M, concentration(UDP-N-acetyl-D-glucosamine) 0 to 0.0012 M, Km(UDP-N-acetyl-D-glucosamine) 7.5e-05 ± 5e-06 M
  - UDP-N-acetyl-D-glucosamine + UDPglucuronate => UDP + Hyaluronate; cofactor Mg2+; rate law Michaelis-Menten; pH 7, 37 °C; Vmax 2.722e-14 ± 2.778e-16 mol/s, concentration(UDP-N-acetyl-D-glucosamine) 0 to 0.0012 M, Km(UDP-N-acetyl-D-glucosamine) 5.5e-05 ± 2.5e-05 M, concentration(Mg2+) 0.02 M, concentration(UDPglucuronate) 0.0008 M
  - UDPglucuronate + UDP-N-acetyl-D-glucosamine => Hyaluronate + UDP; cofactor Mn2+; rate law Michaelis-Menten; pH 7, 37 °C; Km(UDP-N-acetyl-D-glucosamine) 0.000105 ± 5e-06 M, concentration(Mn2+) 0.02 M, concentration(UDP-N-acetyl-D-glucosamine) 0 to 0.0012 M, concentration(UDPglucuronate) 0.0008 M, Vmax 1.056e-13 ± 1.944e-14 mol/s
Streptococcus equisimilis: hyaluronan synthase (EC 2.4.1.212). Source: The streptococcal hyaluronan synthases are inhibited by sulfhydryl-modifying reagents, but conserved cysteine residues are not essential for enzyme function (PMID 11799120).
  - UDP-N-acetyl-D-glucosamine + UDPglucuronate => Hyaluronate + UDP; rate law Michaelis-Menten; recombinant; pH 7, 37 °C; concentration(unknown compound) 0.005 to 0.4 mg/ml, Km(UDPglucuronate) 8.5e-05 ± 1e-05 M, Vmax 4.139e-06 ± 1e-06 mol s^-1 g^-1, concentration(UDPglucuronate) 1e-05 to 0.004 M
  - UDPglucuronate + UDP-N-acetyl-D-glucosamine => Hyaluronate + UDP; rate law Michaelis-Menten; recombinant; pH 7, 37 °C; concentration(UDP-N-acetyl-D-glucosamine) 1e-05 to 0.004 M, concentration(unknown compound) 0.005 to 0.4 mg/ml, Vmax 4.139e-06 ± 1e-06 mol s^-1 g^-1, Km(UDP-N-acetyl-D-glucosamine) 0.000122 ± 3e-05 M
  - UDPglucuronate + UDP-N-acetyl-D-glucosamine => Hyaluronate + UDP; rate law Michaelis-Menten; recombinant; pH 7, 37 °C; Vmax 2.028e-06 ± 6.111e-07 mol s^-1 g^-1, Km(UDP-N-acetyl-D-glucosamine) 8.2e-05 ± 1.7e-05 M, concentration(unknown compound) 0.005 to 0.4 mg/ml, concentration(UDP-N-acetyl-D-glucosamine) 1e-05 to 0.004 M
  - UDPglucuronate + UDP-N-acetyl-D-glucosamine => UDP + Hyaluronate; rate law Michaelis-Menten; recombinant; pH 7, 37 °C; concentration(UDPglucuronate) 1e-05 to 0.004 M, Km(UDPglucuronate) 5.7e-05 ± 5e-06 M, concentration(unknown compound) 0.005 to 0.4 mg/ml, Vmax 2.028e-06 ± 6.111e-07 mol s^-1 g^-1
  - UDP-N-acetyl-D-glucosamine + UDPglucuronate => UDP + Hyaluronate; rate law Michaelis-Menten; recombinant; pH 7, 37 °C; concentration(unknown compound) 0.005 to 0.4 mg/ml, Km(UDPglucuronate) 6.7e-05 ± 2.3e-05 M, Vmax 2.639e-06 ± 3.056e-07 mol s^-1 g^-1, concentration(UDPglucuronate) 1e-05 to 0.004 M
  - UDP-N-acetyl-D-glucosamine + UDPglucuronate => UDP + Hyaluronate; rate law Michaelis-Menten; recombinant; pH 7, 37 °C; concentration(unknown compound) 0.005 to 0.4 mg/ml, Vmax 2.639e-06 ± 3.056e-07 mol s^-1 g^-1, concentration(UDPglucuronate) 1e-05 to 0.004 M, Km(UDPglucuronate) 0.000112 ± 3.8e-05 M
  - UDP-N-acetyl-D-glucosamine + UDPglucuronate => Hyaluronate + UDP; rate law Hill Cooperativity; recombinant; pH 7, 37 °C; concentration(UDPglucuronate) 1e-05 to 0.004 M, Hill coefficient(UDPglucuronate) 1.1 ± 0.1, concentration(unknown compound) 0.005 ± 0.4 mg/ml, concentration(UDP-N-acetyl-D-glucosamine) 0.001 M, kcat 1.556 ± 0.1333 s^-1, S_half(UDPglucuronate) 7.7e-05 ± 5e-06 M
  - UDP-N-acetyl-D-glucosamine + UDPglucuronate => Hyaluronate + UDP
  - UDPglucuronate + UDP-N-acetyl-D-glucosamine => UDP + Hyaluronate
  - UDP-N-acetyl-D-glucosamine + UDPglucuronate => UDP + Hyaluronate
  - UDPglucuronate + UDP-N-acetyl-D-glucosamine => Hyaluronate + UDP
Streptococcus equisimilis: hyaluronan synthase (EC 2.4.1.212), O50201. Source: The active streptococcal hyaluronan synthases (HASs) contain a single HAS monomer and multiple cardiolipin molecules (PMID 9748290).
  - UDPglucuronate + UDP-N-acetyl-D-glucosamine => UDP + Hyaluronate; rate law Michaelis-Menten; pH 7, 30 °C; concentration(UDP-N-acetyl-D-glucosamine) 1e-05 to 0.003 M, Km(UDP-N-acetyl-D-glucosamine) 7e-05 ± 7e-06 M, concentration(UDPglucuronate) 0.001 M, concentration(unknown compound) 0.02 to 0.03 mg/ml
  - UDPglucuronate + UDP-N-acetyl-D-glucosamine => UDP + Hyaluronate; rate law Michaelis-Menten; pH 7, 30 °C; concentration(UDP-N-acetyl-D-glucosamine) 1e-05 to 0.003 M, concentration(UDPglucuronate) 0.001 M, concentration(unknown compound) 0.02 to 0.03 mg/ml, Km(UDP-N-acetyl-D-glucosamine) 7.2e-05 ± 2e-06 M
  - UDPglucuronate + UDP-N-acetyl-D-glucosamine => Hyaluronate + UDP; rate law Michaelis-Menten; recombinant; pH 7, 30 °C; concentration(unknown compound) 0.02 to 0.03 mg/ml, concentration(UDP-N-acetyl-D-glucosamine) 1e-05 to 0.003 M, concentration(UDPglucuronate) 0.001 M, Km(UDP-N-acetyl-D-glucosamine) 7.1e-05 ± 7e-06 M
  - UDPglucuronate + UDP-N-acetyl-D-glucosamine => Hyaluronate + UDP; rate law Michaelis-Menten; recombinant; pH 7, 30 °C; concentration(UDPglucuronate) 0.001 M, concentration(unknown compound) 0.02 to 0.03 mg/ml, Km(UDP-N-acetyl-D-glucosamine) 7.4e-05 ± 1.4e-05 M, concentration(UDP-N-acetyl-D-glucosamine) 1e-05 to 0.003 M
  - UDP-N-acetyl-D-glucosamine + UDPglucuronate => Hyaluronate + UDP; rate law Michaelis-Menten; pH 7, 30 °C; concentration(unknown compound) 0.02 to 0.03 mg/ml, Km(UDPglucuronate) 7.2e-05 ± 9e-06 M, concentration(UDP-N-acetyl-D-glucosamine) 0.001 M, concentration(UDPglucuronate) 3e-05 to 0.001 M
  - UDP-N-acetyl-D-glucosamine + UDPglucuronate => Hyaluronate + UDP; rate law Michaelis-Menten; pH 7, 30 °C; Km(UDPglucuronate) 7e-05 ± 6e-06 M, concentration(unknown compound) 0.02 to 0.03 mg/ml, concentration(UDPglucuronate) 3e-05 to 0.001 M, concentration(UDP-N-acetyl-D-glucosamine) 0.001 M
  - UDPglucuronate + UDP-N-acetyl-D-glucosamine => Hyaluronate + UDP; rate law Michaelis-Menten; recombinant; pH 7, 30 °C; concentration(UDPglucuronate) 3e-05 to 0.001 M, concentration(UDP-N-acetyl-D-glucosamine) 0.001 M, concentration(unknown compound) 0.02 to 0.03 mg/ml, Km(UDPglucuronate) 6.9e-05 ± 9e-06 M
  - UDP-N-acetyl-D-glucosamine + UDPglucuronate => UDP + Hyaluronate; rate law Michaelis-Menten; recombinant; pH 7, 30 °C; Km(UDPglucuronate) 7.3e-05 ± 6e-06 M, concentration(UDP-N-acetyl-D-glucosamine) 0.001 M, concentration(unknown compound) 0.02 to 0.03 mg/ml, concentration(UDPglucuronate) 3e-05 to 0.001 M
Streptococcus equisimilis: hyaluronan synthase (EC 2.4.1.212), O50201. Source: Purification and lipid dependence of the recombinant hyaluronan synthases from Streptococcus pyogenes and Streptococcus equisimilis (PMID 9933623).
  - UDPglucuronate + UDP-N-acetyl-D-glucosamine => Hyaluronate + UDP; cofactor Mg2+; recombinant; pH 7, 30 °C; concentration(Mg2+) 0.02 M, Vmax 2.444e-06 ± 3.056e-07 mol s^-1 g^-1, concentration(unknown compound) 0.003 to 0.005 mg/ml, Km(UDPglucuronate) 4.4e-05 ± 1.7e-05 M, concentration(UDPglucuronate) 0 to 0.0025 M, concentration(UDP-N-acetyl-D-glucosamine) 0.001 M
  - UDP-N-acetyl-D-glucosamine + UDPglucuronate => UDP + Hyaluronate; activated by Cardiolipin; cofactor Mg2+; recombinant; pH 7, 30 °C; Vmax 8.806e-06 ± 1.556e-06 mol s^-1 g^-1, concentration(Cardiolipin) 0.002 M, concentration(Mg2+) 0.02 M, concentration(UDP-N-acetyl-D-glucosamine) 0.001 M, concentration(unknown compound) 0.003 to 0.005 mg/ml, Km(UDPglucuronate) 0.000173 ± 2.2e-05 M, concentration(UDPglucuronate) 0 to 0.0025 M
  - UDPglucuronate + UDP-N-acetyl-D-glucosamine => UDP + Hyaluronate; cofactor Mg2+; rate law Hill Cooperativity; recombinant; pH 7, 30 °C; Hill coefficient(UDP-N-acetyl-D-glucosamine) 1.1 ± 0.1, concentration(UDPglucuronate) 0.001 M, Vmax 2.611e-06 ± 3.889e-07 mol s^-1 g^-1, concentration(unknown compound) 0.003 to 0.005 mg/ml, Km(UDP-N-acetyl-D-glucosamine) 0.00095 ± 0.00017 M, concentration(UDP-N-acetyl-D-glucosamine) 0 to 0.0025 M, concentration(Mg2+) 0.02 M
  - UDP-N-acetyl-D-glucosamine + UDPglucuronate => UDP + Hyaluronate; activated by Cardiolipin; cofactor Mg2+; rate law Hill Cooperativity; recombinant; pH 7, 30 °C; Hill coefficient(UDP-N-acetyl-D-glucosamine) 1 ± 0, Km(UDP-N-acetyl-D-glucosamine) 0.000315 ± 5.2e-05 M, concentration(UDP-N-acetyl-D-glucosamine) 0 to 0.0025 M, concentration(Mg2+) 0.02 M, Vmax 9.444e-06 ± 1.194e-06 mol s^-1 g^-1, concentration(UDPglucuronate) 0.001 M, concentration(unknown compound) 0.003 to 0.005 mg/ml, concentration(Cardiolipin) 0.002 M
Streptococcus equisimilis: hyaluronan synthase (EC 2.4.1.212), O50201. Source: Kinetic Characterization of the Recombinant Hyaluronan Synthases from Streptococcus pyogenes and Streptococcus equisimilis (PMID 9933624).
  - UDPglucuronate + UDP-N-acetyl-D-glucosamine => Hyaluronate + UDP; activated by Cardiolipin; rate law Hill Cooperativity; recombinant; pH 7, 30 °C; Hill coefficient(UDP-N-acetyl-D-glucosamine) 1 ± 0, concentration(UDP-N-acetyl-D-glucosamine) 5e-06 to 0.0035 M, concentration(unknown compound) 0.003 to 0.005 mg/ml, S_half(UDP-N-acetyl-D-glucosamine) 1.8e-05 ± 6.6e-06 M, concentration(UDPglucuronate) 1e-05 M, Vmax 1.389e-06 ± 8.889e-07 mol s^-1 g^-1, concentration(Cardiolipin) 0.002 M
  - UDP-N-acetyl-D-glucosamine + UDPglucuronate => UDP + Hyaluronate; activated by Cardiolipin; rate law Hill Cooperativity; recombinant; pH 7, 30 °C; concentration(UDPglucuronate) 5e-05 M, S_half(UDP-N-acetyl-D-glucosamine) 4.1e-05 ± 1.6e-05 M, concentration(unknown compound) 0.003 to 0.005 mg/ml, concentration(UDP-N-acetyl-D-glucosamine) 5e-06 to 0.0035 M, Vmax 2.556e-06 ± 4.167e-07 mol s^-1 g^-1, Hill coefficient(UDP-N-acetyl-D-glucosamine) 1 ± 0, concentration(Cardiolipin) 0.002 M
  - UDPglucuronate + UDP-N-acetyl-D-glucosamine => Hyaluronate + UDP; activated by Cardiolipin; rate law Hill Cooperativity; recombinant; pH 7, 30 °C; Hill coefficient(UDP-N-acetyl-D-glucosamine) 1.1 ± 0, Vmax 4.083e-06 ± 2.5e-07 mol s^-1 g^-1, concentration(UDPglucuronate) 0.0001 M, concentration(Cardiolipin) 0.002 M, concentration(UDP-N-acetyl-D-glucosamine) 5e-06 to 0.0035 M, concentration(unknown compound) 0.003 to 0.005 mg/ml, S_half(UDP-N-acetyl-D-glucosamine) 6.2e-05 ± 8.3e-06 M
  - UDP-N-acetyl-D-glucosamine + UDPglucuronate => Hyaluronate + UDP; activated by Cardiolipin; rate law Hill Cooperativity; recombinant; pH 7, 30 °C; Hill coefficient(UDP-N-acetyl-D-glucosamine) 1.1 ± 0.1, Vmax 9.5e-06 ± 3.056e-07 mol s^-1 g^-1, S_half(UDP-N-acetyl-D-glucosamine) 0.000164 ± 2.1e-05 M, concentration(UDP-N-acetyl-D-glucosamine) 5e-06 to 0.0035 M, concentration(unknown compound) 0.003 to 0.005 mg/ml, concentration(UDPglucuronate) 0.0005 M, concentration(Cardiolipin) 0.002 M
  - UDPglucuronate + UDP-N-acetyl-D-glucosamine => UDP + Hyaluronate; activated by Cardiolipin; rate law Hill Cooperativity; recombinant; pH 7, 30 °C; concentration(UDPglucuronate) 0.001 M, S_half(UDP-N-acetyl-D-glucosamine) 0.000251 ± 3.5e-05 M, Vmax 1.133e-05 ± 6.389e-07 mol s^-1 g^-1, concentration(Cardiolipin) 0.002 M, concentration(unknown compound) 0.003 to 0.005 mg/ml, Hill coefficient(UDP-N-acetyl-D-glucosamine) 1 ± 0.1, concentration(UDP-N-acetyl-D-glucosamine) 5e-06 to 0.0035 M
  - UDP-N-acetyl-D-glucosamine + UDPglucuronate => Hyaluronate + UDP; activated by Cardiolipin; rate law Hill Cooperativity; recombinant; pH 7, 30 °C; concentration(Cardiolipin) 0.002 M, S_half(UDP-N-acetyl-D-glucosamine) 0.000329 ± 6.8e-05 M, Vmax 1.039e-05 ± 3.889e-07 mol s^-1 g^-1, concentration(unknown compound) 0.003 to 0.005 mg/ml, concentration(UDPglucuronate) 0.0015 M, concentration(UDP-N-acetyl-D-glucosamine) 5e-06 to 0.0035 M, Hill coefficient(UDP-N-acetyl-D-glucosamine) 1 ± 0.1
  - UDPglucuronate + UDP-N-acetyl-D-glucosamine => UDP + Hyaluronate; activated by Cardiolipin; rate law Michaelis-Menten; recombinant; pH 7, 30 °C; concentration(unknown compound) 0.003 to 0.005 mg/ml, concentration(UDP-N-acetyl-D-glucosamine) 0.0001 M, concentration(UDPglucuronate) 5e-06 to 0.002 M, Vmax 3.25e-06 ± 7.222e-07 mol s^-1 g^-1, Km(UDPglucuronate) 4e-05 ± 6.3e-06 M, concentration(Cardiolipin) 0.002 M
  - UDP-N-acetyl-D-glucosamine + UDPglucuronate => UDP + Hyaluronate; activated by Cardiolipin; rate law Michaelis-Menten; recombinant; pH 7, 30 °C; concentration(UDP-N-acetyl-D-glucosamine) 0.0005 M, concentration(unknown compound) 0.003 to 0.005 mg/ml, Km(UDPglucuronate) 9e-05 ± 1.2e-05 M, Vmax 4.528e-06 ± 3.889e-07 mol s^-1 g^-1, concentration(Cardiolipin) 0.002 M, concentration(UDPglucuronate) 5e-06 to 0.002 M
  - UDP-N-acetyl-D-glucosamine + UDPglucuronate => UDP + Hyaluronate; activated by Cardiolipin; rate law Michaelis-Menten; recombinant; pH 7, 30 °C; Vmax 7.694e-06 ± 1e-06 mol s^-1 g^-1, concentration(UDPglucuronate) 5e-06 to 0.002 M, concentration(unknown compound) 0.003 to 0.005 mg/ml, concentration(Cardiolipin) 0.002 M, concentration(UDP-N-acetyl-D-glucosamine) 0.001 M, Km(UDPglucuronate) 0.000163 ± 1.7e-05 M
  - UDPglucuronate + UDP-N-acetyl-D-glucosamine => Hyaluronate + UDP; activated by Cardiolipin; rate law Michaelis-Menten; recombinant; pH 7, 30 °C; concentration(UDPglucuronate) 5e-06 to 0.002 M, concentration(UDP-N-acetyl-D-glucosamine) 0.0015 M, Vmax 1.039e-05 ± 2.222e-07 mol s^-1 g^-1, Km(UDPglucuronate) 0.000274 ± 2.8e-05 M, concentration(unknown compound) 0.003 to 0.005 mg/ml, concentration(Cardiolipin) 0.002 M
  - UDPglucuronate + UDP-N-acetyl-D-glucosamine => UDP + Hyaluronate; rate law Michaelis-Menten; recombinant; pH 7, 30 °C; concentration(unknown compound) 0.03 mg/ml, concentration(UDP-N-acetyl-D-glucosamine) 1e-05 M, Vmax 1.667e-07 ± 2.778e-08 mol s^-1 g^-1, Km(UDPglucuronate) 5e-06 ± 3e-06 M, concentration(UDPglucuronate) 1.3e-06 to 0.001 M
  - UDP-N-acetyl-D-glucosamine + UDPglucuronate => Hyaluronate + UDP; rate law Michaelis-Menten; recombinant; pH 7, 30 °C; Vmax 7.222e-07 ± 2.778e-08 mol s^-1 g^-1, concentration(UDP-N-acetyl-D-glucosamine) 5e-05 M, Km(UDPglucuronate) 1.7e-05 ± 2e-06 M, concentration(unknown compound) 0.03 mg/ml, concentration(UDPglucuronate) 1.3e-06 to 0.001 M
  - UDP-N-acetyl-D-glucosamine + UDPglucuronate => UDP + Hyaluronate; rate law Michaelis-Menten; recombinant; pH 7, 30 °C; concentration(unknown compound) 0.03 mg/ml, Vmax 8.333e-07 ± 2.778e-08 mol s^-1 g^-1, concentration(UDPglucuronate) 1.3e-06 to 0.001 M, concentration(UDP-N-acetyl-D-glucosamine) 0.0001 M, Km(UDPglucuronate) 2e-05 ± 4e-06 M
  - UDP-N-acetyl-D-glucosamine + UDPglucuronate => UDP + Hyaluronate; rate law Michaelis-Menten; recombinant; pH 7, 30 °C; concentration(unknown compound) 0.03 mg/ml, Km(UDPglucuronate) 5.1e-05 ± 5e-06 M, concentration(UDPglucuronate) 1.3e-06 to 0.001 M, Vmax 1.167e-06 ± 1.667e-07 mol s^-1 g^-1, concentration(UDP-N-acetyl-D-glucosamine) 0.0005 M
  - UDP-N-acetyl-D-glucosamine + UDPglucuronate => Hyaluronate + UDP; rate law Michaelis-Menten; recombinant; pH 7, 30 °C; concentration(unknown compound) 0.03 mg/ml, concentration(UDP-N-acetyl-D-glucosamine) 0.001 M, Km(UDPglucuronate) 7.6e-05 ± 5e-06 M, Vmax 1.167e-06 ± 1.389e-07 mol s^-1 g^-1, concentration(UDPglucuronate) 1.3e-06 to 0.001 M
  - UDP-N-acetyl-D-glucosamine + UDPglucuronate => Hyaluronate + UDP; rate law Hill Cooperativity; recombinant; pH 7, 30 °C; concentration(UDPglucuronate) 1e-05 M, Hill coefficient(UDP-N-acetyl-D-glucosamine) 1 ± 0.1, Vmax 1.667e-07 ± 2.778e-08 mol s^-1 g^-1, concentration(UDP-N-acetyl-D-glucosamine) 1e-06 to 0.001 M, S_half(UDP-N-acetyl-D-glucosamine) 9e-06 ± 3e-06 M, concentration(unknown compound) 0.03 mg/ml
  - UDP-N-acetyl-D-glucosamine + UDPglucuronate => UDP + Hyaluronate; rate law Hill Cooperativity; recombinant; pH 7, 30 °C; Hill coefficient(UDP-N-acetyl-D-glucosamine) 1.1 ± 0, concentration(UDP-N-acetyl-D-glucosamine) 1e-06 to 0.001 M, concentration(unknown compound) 0.03 mg/ml, S_half(UDP-N-acetyl-D-glucosamine) 1.9e-05 ± 5e-06 M, Vmax 7.222e-07 ± 2.778e-08 mol s^-1 g^-1, concentration(UDPglucuronate) 5e-05 M
  - UDPglucuronate + UDP-N-acetyl-D-glucosamine => Hyaluronate + UDP; rate law Hill Cooperativity; recombinant; pH 7, 30 °C; concentration(UDP-N-acetyl-D-glucosamine) 1e-06 to 0.001 M, Vmax 8.333e-07 ± 2.778e-08 mol s^-1 g^-1, Hill coefficient(UDP-N-acetyl-D-glucosamine) 1.2 ± 0.1, concentration(UDPglucuronate) 0.0001 M, concentration(unknown compound) 0.03 mg/ml, S_half(UDP-N-acetyl-D-glucosamine) 3e-05 ± 4e-06 M
  - UDPglucuronate + UDP-N-acetyl-D-glucosamine => UDP + Hyaluronate; rate law Hill Cooperativity; recombinant; pH 7, 30 °C; concentration(UDP-N-acetyl-D-glucosamine) 1e-06 to 0.001 M, Vmax 1.167e-06 ± 1.667e-07 mol s^-1 g^-1, concentration(UDPglucuronate) 0.0005 M, concentration(unknown compound) 0.03 mg/ml, S_half(UDP-N-acetyl-D-glucosamine) 6e-05 ± 7e-06 M, Hill coefficient(UDP-N-acetyl-D-glucosamine) 1 ± 0
  - UDPglucuronate + UDP-N-acetyl-D-glucosamine => UDP + Hyaluronate; rate law Hill Cooperativity; recombinant; pH 7, 30 °C; S_half(UDP-N-acetyl-D-glucosamine) 7.4e-05 ± 7e-06 M, concentration(UDPglucuronate) 0.001 M, Vmax 1.167e-06 ± 1.389e-07 mol s^-1 g^-1, Hill coefficient(UDP-N-acetyl-D-glucosamine) 1.2 ± 0.1, concentration(unknown compound) 0.03 mg/ml, concentration(UDP-N-acetyl-D-glucosamine) 1e-06 to 0.001 M
  - UDPglucuronate + UDP-N-acetyl-D-glucosamine => Hyaluronate + UDP; activated by Cardiolipin; rate law Michaelis-Menten; recombinant; pH 7, 30 °C; concentration(Cardiolipin) 0.002 M, concentration(unknown compound) 0.003 to 0.005 mg/ml, Vmax 1.861e-06 ± 6.111e-07 mol s^-1 g^-1, concentration(UDP-N-acetyl-D-glucosamine) 5e-05 M, Km(UDPglucuronate) 2.2e-05 ± 1.4e-06 M, concentration(UDPglucuronate) 5e-06 to 0.002 M
  - UDP-N-acetyl-D-glucosamine + UDPglucuronate => UDP + Hyaluronate; activated by Cardiolipin; rate law Michaelis-Menten; recombinant; pH 7, 30 °C; Km(UDPglucuronate) 0.00037 ± 8.5e-06 M, concentration(unknown compound) 0.003 to 0.005 mg/ml, concentration(UDPglucuronate) 5e-06 to 0.002 M, concentration(UDP-N-acetyl-D-glucosamine) 0.002 M, Vmax 9.806e-06 ± 3.333e-07 mol s^-1 g^-1, concentration(Cardiolipin) 0.002 M
  - UDPglucuronate + UDP-N-acetyl-D-glucosamine => UDP + Hyaluronate; activated by Cardiolipin; rate law Michaelis-Menten; recombinant; pH 7, 30 °C; Vmax 3.778e-06 ± 3.056e-07 mol s^-1 g^-1, concentration(UDPglucuronate) 5e-06 to 0.002 M, concentration(unknown compound) 0.003 to 0.005 mg/ml, concentration(Cardiolipin) 0 M, concentration(UDP-N-acetyl-D-glucosamine) 0.002 M, Km(UDPglucuronate) 5.4e-05 ± 7.9e-06 M
  - UDP-N-acetyl-D-glucosamine + UDPglucuronate => Hyaluronate + UDP; activated by Cardiolipin; rate law Michaelis-Menten; recombinant; pH 7, 30 °C; concentration(Cardiolipin) 0 M, Km(UDP-N-acetyl-D-glucosamine) 0.00106 ± 0.00015 M, concentration(unknown compound) 0.003 to 0.005 mg/ml, Vmax 3.778e-06 ± 3.056e-07 mol s^-1 g^-1, concentration(UDP-N-acetyl-D-glucosamine) 5e-06 to 0.0035 M, concentration(UDPglucuronate) 0.0015 M